Production of PGD2 and conversion to its metabolites
CXCR4 in Cancer and Its Regulation by PPARγ . Cynthia Lee Richard, et al. PPAR Res. 2008;2008:769413. PMC2528256, F1

Production of PGD2 and conversion to its metabolites. Prostanoids follow an initial common pathway in which arachidonic acid is released from membrane phospholipids by phospholipase A2 and then converted to the short-term intermediates PGG2 and PGH2 by cyclooxygenases. Prostaglandin D synthase forms PGD2 itself, but subsequent nonenzymatic reactions in aqueous media lead to the sequential production of prostaglandin J2 (PGJ2), 9-deoxy-Δ9,Δ12‐13,14-dihydro-PGD2 (Δ12‐PGJ2), and 15-deoxy-Δ12,14‐PGJ2 (15dPGJ2).

Text mining of the figure suggests these Homo sapiens genes: PGD, HPGDS, GPR162
